Diphenylpyraline H1 Antihistamine Smooth Muscle Relaxation Action Pathway (SMP0174922)

Organism: Homo sapiens
Category: Metabolite Pathway / Drug Action

Description
Diphenylpyraline is an antihistamine used for the treatment of allergic rhinitis, hay fever, and allergic skin disorders. H1-antihistamines interfere with the agonist action of histamine at the H1 receptor and are administered to attenuate inflammatory process in order to treat conditions such as allergic rhinitis, allergic conjunctivitis, and urticaria. H1-antihistamines act on H1 receptors in T-cells to inhibit the immune response, in blood vessels to constrict dilated blood vessels, and in smooth muscles of lungs and intestines to relax those muscles. H1-antihistamines interfere with the agonist action of histamine at the H1 receptor and are administered to attenuate inflammatory process in order to treat conditions such as allergic rhinitis, allergic conjunctivitis, and urticaria. H1-antihistamines act on H1 receptors in T-cells to inhibit the immune response, in blood vessels to constrict dilated blood vessels, and in smooth muscles of lungs and intestines to relax those muscles. Allergies causes blood vessel dilation which causes swelling (edema) and fluid leakage. Diphenylpyraline also inhibits the H1 histamine receptor on bronchiole smooth muscle myocytes. This normally activates the Gq signalling cascade which activates phospholipase C which catalyzes the production of Inositol 1,4,5-trisphosphate (IP3) and Diacylglycerol (DAG). Because of the inhibition, IP3 doesn't activate the release of calcium from the sarcoplasmic reticulum, and DAG doesn't activate the release of calcium into the cytosol of the endothelial cell. This causes a low concentration of calcium in the cytosol, and it, therefore, cannot bind to calmodulin.Calcium bound calmodulin is required for the activation of myosin light chain kinase. This prevents the phosphorylation of myosin light chain 3, causing an accumulation of myosin light chain 3. This causes muscle relaxation, opening up the bronchioles in the lungs, making breathing easier.

Proteins
Protein kinase C alpha type (PRKCA, P17252); Myosin light chain kinase, smooth muscle (MYLK, Q15746); Histamine H1 receptor (HRH1, P35367); Voltage-dependent P/Q-type calcium channel subunit alpha-1A (CACNA1A, O00555); Voltage-dependent L-type calcium channel subunit beta-1 (CACNB1, Q02641); Voltage-dependent calcium channel subunit alpha-2/delta-2 (CACNA2D2, Q9NY47); Inositol 1,4,5-trisphosphate receptor type 1 (ITPR1, Q14643); Myosin light chain 3 (MYL3, P08590); Calmodulin-1 (CALM1, P0DP23); Phospholipase; Calmodulin; Kinase

Genes in the diagram
GNAQ, PLCB1, PPP1CB

Compounds and other labels in the diagram
Calcium; diacylglycerol; Diphenylpyraline; Histamine; Inhibition; Inositol 1,4,5-trisphosphate; Magnesium; Manganese; Phosphatidylinositol 4,5-bisphosphate; Protein

References
PMID 29126136, PMID 17139284, PMID 17016423, PMID 26499181, PMID 6385987, PMID 7925473, PMID 12508121, PMID 3417683, PMID 3357795, PMID 2789520, PMID 11118617, PMID 10760467, PMID 9628581, PMID 10198165, PMID 8575746